Pathway: L-methionine biosynthesis via de novo pathway
Organism: Streptococcus thermophilus (strain ATCC BAA-491 / LMD-9)

Class: Amino-acid biosynthesis

Sub-pathway: L-methionine from L-homocysteine (MetE route)
Step 1 of 1: 5-methyltetrahydropteroyltriglutamate--homocysteine methyltransferase, gene metE (STER_0831), UniProt Q03L46, EC 2.1.1.14
  5-methyltetrahydropteroyltri-L-glutamate + L-homocysteine = tetrahydropteroyltri-L-glutamate + L-methionine [RHEA:21196]
  Cofactors: Zn(2+)
  Evidence for the pathway: by sequence model

Sub-pathway: O-acetyl-L-homoserine from L-homoserine
Step 1 of 1: Homoserine O-acetyltransferase, gene metAA (STER_1189), UniProt Q03K93, EC 2.3.1.31
  L-homoserine + acetyl-CoA = O-acetyl-L-homoserine + CoA [RHEA:13701]
  Location: Cytoplasm
  Evidence for the pathway: by sequence model
